AKT2 activation leading to hepatic steatosis
Organism: Homo sapiens. WikiPathways WP5662.
Classified as: liver disease pathway; fatty liver disease; hepatocyte

Molecular Adverse Outcome Pathway for AOP 62, "AKT2 activation leading to hepatic steatosis". Key Event nodes and the relationships between them are from AOP-Wiki RDF 97191db (2026-08-01); the green pathway nodes are the molecular pathways mapped to each Key Event and approved in the molAOP Builder (snapshot 2026-08-13).

Interactions:
- KE486: systemic inflammation leading to hepatic steatosis is linked to [Cells and molecules involved in local acute inflammatory response]
- KE486: systemic inflammation leading to hepatic steatosis is linked to [Inflammatory response pathway]
- KE486: systemic inflammation leading to hepatic steatosis is linked to [Cytokines and inflammatory response]
- KE486: systemic inflammation leading to hepatic steatosis -> KE484: Activation, AKT2
- KE484: Activation, AKT2 is linked to [PI3K-Akt signaling]
- KE484: Activation, AKT2 -> KE457: Activation, SREBF1
- KE457: Activation, SREBF1 is linked to [Sterol regulatory element-binding proteins (SREBP) signaling]
- KE457: Activation, SREBF1 -> KE459: Increase, Liver steatosis
- KE459: Increase, Liver steatosis is linked to [Fatty acid beta-oxidation]
- KE459: Increase, Liver steatosis is linked to [Lipid metabolism pathway]
- KE459: Increase, Liver steatosis is linked to [Fatty acid transporters]
- KE459: Increase, Liver steatosis is linked to [Fatty acid and lipoprotein transport in hepatocytes]

Linked pathways: Fatty acid beta-oxidation; Sterol regulatory element-binding proteins (SREBP) signaling; Cells and molecules involved in local acute inflammatory response; Fatty acid and lipoprotein transport in hepatocytes; Fatty acid transporters; Lipid metabolism pathway; PI3K-Akt signaling; Cytokines and inflammatory response; Inflammatory response pathway
Notes on components:
- [Fatty acid beta-oxidation]: molAOP Builder mapping: medium confidence, undefined connection; assessment relationship=None, basis=None, specificity=None, coverage=None; approved 2026-04-12T16:58:52.473186
- [Sterol regulatory element-binding proteins (SREBP) signaling]: molAOP Builder mapping: high confidence, causative connection; assessment relationship=causative, basis=known, specificity=specific, coverage=complete; approved 2026-07-29T16:50:55.608155
- [Cells and molecules involved in local acute inflammatory response]: molAOP Builder mapping: medium confidence, causative connection; assessment relationship=causative, basis=possible, specificity=includes, coverage=keysteps; approved 2026-07-29T16:49:40.080981
- [Fatty acid and lipoprotein transport in hepatocytes]: molAOP Builder mapping: medium confidence, causative connection; assessment relationship=causative, basis=likely, specificity=includes, coverage=keysteps; approved 2026-07-29T16:50:50.246329
- [Fatty acid transporters]: molAOP Builder mapping: medium confidence, undefined connection; assessment relationship=None, basis=None, specificity=None, coverage=None; approved 2026-04-12T16:58:33.573911
- [Lipid metabolism pathway]: molAOP Builder mapping: high confidence, other connection; assessment relationship=None, basis=None, specificity=None, coverage=None; approved 2026-04-12T16:58:26.778742
- [PI3K-Akt signaling]: molAOP Builder mapping: high confidence, causative connection; assessment relationship=causative, basis=known, specificity=includes, coverage=complete; approved 2026-07-29T16:49:42.259629
- [Cytokines and inflammatory response]: molAOP Builder mapping: medium confidence, causative connection; assessment relationship=causative, basis=possible, specificity=includes, coverage=keysteps; approved 2026-07-29T16:49:35.778503
- [Inflammatory response pathway]: molAOP Builder mapping: medium confidence, causative connection; assessment relationship=causative, basis=possible, specificity=includes, coverage=minor; approved 2026-07-29T16:49:38.324622
References:
- Martens M et al. (2022) Providing Adverse Outcome Pathways from the AOP-Wiki in a Semantic Web Format to Increase Usability and Accessibility of the Content Appl In Vitro Toxicol. PMID 35388368
- Martens M et al. (2018) Introducing WikiPathways as a Data-Source to Support Adverse Outcome Pathways for Regulatory Risk Assessment of Chemicals and Nanomaterials Front Genet. PMID 30622555